N-(3,5-bis(trifluoromethyl)phenyl)-5-chloro-2-hydroxybenzamide
Rattus norvegicus, Comparative Toxicogenomics Database, MeSH C492919

Interactions in context:
- N-(3,5-bis(trifluoromethyl)phenyl)-5-chloro-2-hydroxybenzamide inhibits the reaction [TNF protein results in increased phosphorylation of CHUK protein] (PMID 22207076)
- N-(3,5-bis(trifluoromethyl)phenyl)-5-chloro-2-hydroxybenzamide inhibits the reaction [Smoke results in increased expression of EDNRB protein] (PMID 18718921)
- N-(3,5-bis(trifluoromethyl)phenyl)-5-chloro-2-hydroxybenzamide inhibits the reaction [TNF protein results in increased expression of EDNRB mRNA] (PMID 22207076)
- N-(3,5-bis(trifluoromethyl)phenyl)-5-chloro-2-hydroxybenzamide inhibits the reaction [TNF protein results in increased expression of EDNRB protein] (PMID 22207076)
- N-(3,5-bis(trifluoromethyl)phenyl)-5-chloro-2-hydroxybenzamide inhibits the reaction [TNF protein results in increased phosphorylation of NFKBIA protein] (PMID 22207076)
- N-(3,5-bis(trifluoromethyl)phenyl)-5-chloro-2-hydroxybenzamide inhibits the reaction [TNF protein results in increased expression of RELA protein] (PMID 22207076)
